Oxidative phosphorylation in Choristoneura rosaceana (Oblique banded leafroller)

Class: Energy metabolism

Member: Cytochrome c oxidase subunit 1, gene COI, UniProt P50671, EC 7.1.1.9
  4 Fe(II)-[cytochrome c] + O2 + 8 H(+)(in) => 4 Fe(III)-[cytochrome c] + 2 H2O + 4 H(+)(out) [RHEA:11436]
  Cofactors: heme, Cu cation
  Location: Mitochondrion inner membrane; Multi-pass membrane protein
  Evidence for the pathway: by similarity
